an L-lysyl-[L-lysyl-carrier protein] (cpd48796) in ModelSEED biochemistry

formula C20H40N5O9PR2S, charge 2; SMILES *[NH2+][C@@H](COP(=O)([O-])OCC(C)(C)[C@@H](O)C(=O)NCCC(=O)NCCSC(=O)[C@@H]([NH3+])CCCC[NH3+])C(*)=O

MetaCyc L-Lysyl-Lysyl-Carrier-Proteins

Formed in:
- (L-lysyl)adenylate + a holo-[L-lysyl-carrier protein] <=> AMP + H+ + an L-lysyl-[L-lysyl-carrier protein] (rxn58274)
- ATP + L-Lysine + a holo-[L-lysyl-carrier protein] <=> PPi + AMP + an L-lysyl-[L-lysyl-carrier protein] (rxn58309)
Consumed in:
- 2 NADPH + an L-lysyl-[L-lysyl-carrier protein] + 2 a (3R)-3-isocyanobutanoyl-[acp] <=> 2 NADP + 2 ACP + (3R)-N-[(2S)-1-hydroxy-6-[(3R)-3-isocyanobutanamido]hexan-2-yl]-3-isocyanobutanamide + a holo-[L-lysyl-carrier protein] (rxn58045)
- 2 NADPH + an L-lysyl-[L-lysyl-carrier protein] + 2 a (3R)-3-isocyanyl-fatty acyl-[acp] <=> 2 NADP + 2 ACP + an isonitrile lipopeptide + a holo-[L-lysyl-carrier protein] (rxn58150)